Hydrophobic-amino-acid-esters (cpd27264) in ModelSEED biochemistry

Synonyms: an ester of hydrophobic-amino acids

MetaCyc Hydrophobic-amino-acid-esters

Consumed in:
- Hydrophobic-amino-acid-esters <=> 2 Non-polar-amino-acids (rxn18083, EC 3.4.21.111)
- H2O + Hydrophobic-amino-acid-esters <=> 2 Non-polar-amino-acids (rxn45762)